Organism: Homo sapiens
Source: UniProt keyword, keyword

Members (64):
1. ACTA1, ACTA2, ACTC1, ACTG2, CALD1, CASQ1, CASQ2, DES, DST, LRRC39, MB, MUSK, MYBPC1, MYBPC2, MYBPC3, MYBPH, MYH1, MYH11, MYH13, MYH15, MYH2, MYH3, MYH4, MYH6, MYH7, MYH7B, MYH8, MYL1, MYL11, MYL12A, MYL12B, MYL2, MYL3, MYL4, MYL5, MYL6, MYL6B, MYL7, MYL9, MYOM1, MYOM2, MYOT, NEB, OBSCN, PHKA1, PHKG1, PVALB, SMTNL1, SYNPO2, TAGLN
2. TNNC1, TNNC2, TNNI1, TNNI2, TNNI3, TNNT1, TNNT2, TNNT3, TPM1, TPM2, TPM3, TPM4, TRIM55, TRIM63

Category: Muscle protein